MNXR109316: R05098

Reaction: H(+) (MNXM1) + 6-oxohexanoate (MNXM831) = 6-hydroxyhexan-6-olide (MNXM2624)
Mass and charge balanced.
Compounds:
- H(+) (MNXM1; mnx:PROTON), H, charge 1, SMILES [H+]
- 6-oxohexanoate (MNXM831; chebi:18322), C6H9O3, charge -1, SMILES O=CCCCCC(=O)[O-]
- 6-hydroxyhexan-6-olide (MNXM2624; chebi:17075), C6H10O3, charge 0, SMILES O=C1CCCCC(O)O1

The same reaction in each source database:
- KEGG R05098: 6-Hydroxyhexan-6-olide <=> Adipate semialdehyde
- MetaCyc RXN-14101: 6-hydroxyhexan-6-olide => 6-oxohexanoate + H+
- Rhea 25168: 6-hydroxyhexan-6-olide = 6-oxohexanoate + H(+)
- ModelSEED rxn12004 (R05098): 6-Hydroxyhexan-6-olide = H+ + 6-Oxohexanoate
